Ortholog: disintegrin and metalloproteinase domain-containing protein 29
KEGG ortholog K16069
Symbol: ADAM29
EC: 3.4.24.-

Functional classification:
KEGG Orthology (KO) > Brite Hierarchies > Protein families: metabolism > Peptidases and inhibitors
Peptidases and inhibitors > Metallo peptidases > Family M12: astacin/adamalysin family

Genes in model organisms:
Homo sapiens (human): ADAM29
Mus musculus (house mouse): Adam29

References:
Wei X et al. Analysis of the disintegrin-metalloproteinases family reveals ADAM29 and ADAM7 are often mutated in melanoma. Hum Mutat 32:E2148-75 (2011) doi:10.1002/humu.21477
